SynGO synapse annotation of Rps13
GO-CAM causal activity model. Organism: Rattus norvegicus.
Rationale: 374 different proteins that copurify with a PSD fraction where identfied by LC-MS/MS. RS8_RAT was found among these proteins. For proteins coming from datasets derived from PSD (detergent-resistant synaptic junctions) preparations without defined selection / enrichment of the pre- or postsynaptic compartment we cannot assign these proteins to excitatory and/or inhibitory nor to the presynapse or / and postsynapse without further information. 13/10/2017 Pim - Listed as RS8_HUMAN in Table S1 (incorrectly restricted proteomics search settings). Experimental description: "PSD fractions were prepared from rat forebrains largely as previously described (4, 9)." p. 21004

Annotated activities:
1. activity of Rps13 [cell fractionation, mass spectrometry: PMID 15020595]
   occurs in: synapse (part of forebrain) [PMID 15020595]

Gene products: Rps13